One subsystem of Escherichia_coli_MG1655_HMOs (BioModels MODEL2405300001), a genome-scale metabolic model of Escherichia coli: 14 reactions and 27 genes.
The model assigns no subsystems; reactions are grouped by the KEGG pathway of their KEGG reaction, so a group may be only a fragment of its pathway.

1. Acyl-CoA dehydrogenase (butanoyl-CoA), EC 1.3.3.6, 1.3.8.1, 1.3.8.7, 1.3.99.-, 1.3.99.3
   Butanoyl-CoA + Flavin adenine dinucleotide oxidized => Crotonoyl-CoA + Flavin adenine dinucleotide reduced  (cytosol)
   Genes: NP_414756.2

2. 3-hydroxyacyl-CoA dehydratase (3-hydroxybutanoyl-CoA), EC 4.2.1.150, 4.2.1.17, 4.2.1.55
   (S)-3-Hydroxybutanoyl-CoA <=> Crotonoyl-CoA + H2O  (cytosol)
   Genes: NP_416843.1 or NP_418288.1

3. Malate decarboxylating oxidoreductase (decarboxylating), EC 1.1.1.83
   D-Malate + Nicotinamide adenine dinucleotide => CO2 + Nicotinamide adenine dinucleotide - reduced + Pyruvate  (cytosol)
   Genes: NP_416314.1

4. Acetolactate synthase, EC 2.2.1.6
   H+ + 2 Pyruvate => (S)-2-Acetolactate + CO2  (cytosol)
   Genes: NP_418217.1 or (NP_414620.1 and YP_025294.2) or (NP_418126.1 and NP_418127.1)

5. Pyruvate formate lyase, EC 2.3.1.54
   Coenzyme A + Pyruvate => Acetyl-CoA + Formate  (cytosol)
   Genes: NP_418386.1 or NP_418796.1 or (NP_415344.1 and NP_415345.2) or (NP_415422.1 and NP_415423.1) or (NP_415422.1 and NP_417074.1) or (NP_415422.1 and YP_026205.1) or (NP_418386.1 and NP_418387.3) or (NP_415422.1 and NP_415423.1 and NP_417074.1)

6. Acetyl-CoA C-acetyltransferase, EC 2.3.1.9
   2 Acetyl-CoA <=> Acetoacetyl-CoA + Coenzyme A  (cytosol)
   Genes: NP_416728.1 or NP_416844.1 or YP_026272.1

7. 3-hydroxyacyl-CoA dehydrogenase (acetoacetyl-CoA), EC 1.1.1.35
   Acetoacetyl-CoA + H+ + Nicotinamide adenine dinucleotide - reduced <=> (S)-3-Hydroxybutanoyl-CoA + Nicotinamide adenine dinucleotide  (cytosol)
   Genes: NP_416843.1 or NP_418288.1

8. 3-hydroxyacyl-CoA dehydrogenase (acetoacetyl-CoA), EC 1.1.1.35
   (S)-3-Hydroxybutanoyl-CoA + Nicotinamide adenine dinucleotide => Acetoacetyl-CoA + H+ + Nicotinamide adenine dinucleotide - reduced  (cytosol)
   Genes: NP_416843.1 or NP_418288.1

9. 3-ketoacyl-CoA thiolase, EC 2.3.1.9
   Acetoacetyl-CoA + Coenzyme A => 2 Acetyl-CoA  (cytosol)
   Genes: NP_416844.1 or YP_026272.1

10. Maleate cis trans isomerase, EC 5.2.1.1
   Maleate <=> Fumarate  (cytosol)

11. 4-aminobutyrate transaminase, EC 2.6.1.19
   4-Aminobutanoate + 2-Oxoglutarate => L-Glutamate + Succinic semialdehyde  (cytosol)
   Genes: NP_415818.1 or NP_417148.1

12. Glutamate Decarboxylase, EC 4.1.1.15
   L-Glutamate + H+ => 4-Aminobutanoate + CO2  (cytosol)
   Genes: NP_416010.1 or NP_417974.1

13. Succinate-semialdehyde dehydrogenase (NAD), EC 1.2.1.16, 1.2.1.24
   H2O + Nicotinamide adenine dinucleotide + Succinic semialdehyde => 2 H+ + Nicotinamide adenine dinucleotide - reduced + Succinate  (cytosol)
   Genes: NP_416042.2 or NP_417147.1

14. Succinate-semialdehyde dehydrogenase (NADP), EC 1.2.1.16, 1.2.1.79
   H2O + Nicotinamide adenine dinucleotide phosphate + Succinic semialdehyde => 2 H+ + Nicotinamide adenine dinucleotide phosphate - reduced + Succinate  (cytosol)
   Genes: NP_416042.2 or NP_417147.1

Genes: NP_415818.1, NP_417148.1, NP_416728.1, NP_416844.1, YP_026272.1, NP_418217.1, NP_414620.1, YP_025294.2, NP_418126.1, NP_418127.1, NP_414756.2, NP_416843.1, NP_418288.1, NP_416010.1, NP_417974.1, NP_416314.1, NP_418386.1, NP_418796.1, NP_415344.1, NP_415345.2, NP_415422.1, NP_415423.1, NP_417074.1, YP_026205.1, NP_418387.3, NP_416042.2, NP_417147.1

Subsystem: Butanoate metabolism